Valiloxybate (USAN)
KEGG drug D12240

Properties:
* Formula: C9H17NO4
* Exact mass: 203.1158
* Mol weight: 203.24

Efficacy:
* Sleep disorder agent

Targets:
* GABBR

Pathways of the targets:
* cAMP signaling pathway (hsa04024)
* Neuroactive ligand-receptor interaction (hsa04080)
* GABAergic synapse (hsa04727)

Classification:
* Target-based classification of drugs > G Protein-coupled receptors > Metabotropic glutamate receptor family > GABA (metabotropic) > GABBR

Comment:
* Treatment of narcolepsy

Cross-references:
* CAS: 238401-16-6
* PubChem: 497620653
